A drug

Properties
* Formula: C19H23N3O. HCl
* Exact mass: 345.1608
* Mol weight: 345.86

Efficacy
* Analgesic, Anti-inflammatory, Antipyretic, COX inhibitor

Targets
* PTGS1 (COX1)
* PTGS2 (COX2)
* ALOX5

Pathways of the targets
* Arachidonic acid metabolism (hsa00590)

Class
* Anti-inflammatory
* DG01504  Nonsteroidal anti-inflammatory drug (NSAID)

Name of this drug: Benzydamine hydrochloride (JAN/USAN)
KEGG drug D01410
Also called: Tantum (TN)

Classification
* Anatomical Therapeutic Chemical (ATC) classification > A ALIMENTARY TRACT AND METABOLISM > A01 STOMATOLOGICAL PREPARATIONS > A01A STOMATOLOGICAL PREPARATIONS > A01AD Other agents for local oral treatment > A01AD02 Benzydamine
* Anatomical Therapeutic Chemical (ATC) classification > G GENITO URINARY SYSTEM AND SEX HORMONES > G02 OTHER GYNECOLOGICALS > G02C OTHER GYNECOLOGICALS > G02CC Antiinflammatory products for vaginal administration > G02CC03 Benzydamine
* Anatomical Therapeutic Chemical (ATC) classification > M MUSCULO-SKELETAL SYSTEM > M01 ANTIINFLAMMATORY AND ANTIRHEUMATIC PRODUCTS > M01A ANTIINFLAMMATORY AND ANTIRHEUMATIC PRODUCTS, NON-STEROIDS > M01AX Other antiinflammatory and antirheumatic agents, non-steroids > M01AX07 Benzydamine
* Anatomical Therapeutic Chemical (ATC) classification > M MUSCULO-SKELETAL SYSTEM > M02 TOPICAL PRODUCTS FOR JOINT AND MUSCULAR PAIN > M02A TOPICAL PRODUCTS FOR JOINT AND MUSCULAR PAIN > M02AA Antiinflammatory preparations, non-steroids for topical use > M02AA05 Benzydamine
* Anatomical Therapeutic Chemical (ATC) classification > R RESPIRATORY SYSTEM > R02 THROAT PREPARATIONS > R02A THROAT PREPARATIONS > R02AX Other throat preparations > R02AX03 Benzydamine
* Drug groups > Anti-inflammatory > DG01504  Nonsteroidal anti-inflammatory drug (NSAID) > DG00014  Benzydamine
* Target-based classification of drugs > Enzymes > Oxidoreductases (EC1) > Dioxygenases > ALOX5
* Target-based classification of drugs > Enzymes > Oxidoreductases (EC1) > Prostaglandin synthase > PTGS1 (COX1)
* Target-based classification of drugs > Enzymes > Oxidoreductases (EC1) > Prostaglandin synthase > PTGS2 (COX2)

Comment
* Benzimidazole derivative
* Nonsteroidal anti-inflammatory drug (NSAID), basic
* ATC code: A01AD02 G02CC03 M01AX07 M02AA05 R02AX03
* Chemical structure group: DG00014

Cross-references
* CAS: 132-69-4
* PubChem: 7848473
* ChEBI: 31266
* LigandBox: D01410
* J-GLOBAL: J363.278D
